Pathway figure: Photic signaling pathways involving main kinases activities in the circadian clock
Paper: Protein Kinases in the Photic Signaling of the Mammalian Circadian Clock. María S. Alessandro, et al. Yale J Biol Med. 2019 Jun;92(2):241-250. PMC6585524, F1
Possible Homo sapiens genes, matched automatically to the figure's text: VIP, BDNF, CRY2, PER2, GC, CLOCK, BMAL1, PER1

Caption: Photic signaling pathways involving main kinases activities in the circadian clock. The scheme depicts an SCN neuron of the retinorecipient region receiving retinohypothalamic (RHT) efferent photic stimulation. The neurotransmitters glutamate, BDNF and PACAP are released in response to light. Other neurotransmitters released from SCN neurons such as VIP, NGF, and GRP (not shown) also participate. Ca2+/cAMP dependent pathways PKG, PKA, and ERK, requires convergent activation of their corresponding upstream receptors (NMDAr, PAC1, VPAC2, and TRKB. Except for PKG, whose downstream effectors are still unknown, the photic activation of these pathways converge to CREB phosphorylation for its nuclear translocation and interaction at CRE elements for the induction of immediate-early genes (e.g., c-Fos, c-Myc) and clock genes Per1-2 and Cry1-2 (not shown). mTOR, GSK, and CKI signaling affect the circadian machinery by direct regulation on stability and half-life of clock proteins. mTORC1 signaling can enhance translation of CLOCK, CRY1, BMAL1, and SCN neurotransmitter VIP. Upstream mTOR regulators are unknown at the SCN. GSK-dependent phosphorylation of PER2, CRY2, BMAL1 and REV-ERBα (not shown) is constitutive, it is downregulated by a circadian phosphorylation/dephosphorylation cycle and contribute to degradation. CK1 activity respond to the circadian clock, as well as to glutamate-NMDAr photic pathway. Since the activity of CK1 is complex, the degradation pathway for PER was only included for the sake of simplicity. The figure also summarizes part of the molecular clockwork which generates the circadian output composed by interacting transcription/translation feedback loops of negative (PER:CRY) and positive (CLOCK:BMAL1) heterodimers inhibiting or activating transcription, respectively. Positive loop starts with CLOCK:BMAL1 heterodimer binding at E-boxes to promote transcription of Per1-2 and Cry1-2 clock genes, and also of the clock-controlled genes (CCGs) driving clock output. PERs and CRYs proteins accumulate in the cytoplasm and are phosphorylated at specific phosphosites. Then they dimerize and translocate to the nucleus, where they inhibit Clock and Bmal1 transcription generating the negative feedback loop each circadian cycle. Half-life of clock proteins determined by the accumulation/degradation ratio, contribute to the circadian period regulation. Black arrows indicates alosteric activation/increased levels; red circle indicate phosphorylation; degradation is indicated with a diamond; white arrows indicate translocation; red arrow, transcription.
